EC 1.4.3.21: primary-amine oxidase

Reaction catalysed:
- a primary methyl amine + O2 + H2O = an aldehyde + H2O2 + NH4(+)
Other names: amine oxidase; amine oxidase (copper-containing); benzylamine oxidase; CAO; copper amine oxidase
Comments:
- A group of enzymes that oxidize primary monoamines but have little or no activity toward diamines, such as histamine, or toward secondary and tertiary amines.
- They are copper quinoproteins (2,4,5-trihydroxyphenylalanine quinone) and, unlike EC 1.4.3.4, are sensitive to inhibition by carbonyl-group reagents, such as semicarbazide.
- In some mammalian tissues the enzyme also functions as a vascular-adhesion protein (VAP-1).
- Formerly EC 1.4.3.6.
Class: Oxidoreductases (EC 1.-.-.-) > Acting on the CH-NH2 group of donors (EC 1.4.-.-) > With oxygen as acceptor (EC 1.4.3.-)
Rhea reactions: a primary methyl amine + O2 + H2O = an aldehyde + H2O2 + NH4(+) (RHEA:16153); 2-phenylethylamine + O2 + H2O = 2-phenylacetaldehyde + H2O2 + NH4(+) (RHEA:25265); 3-nitrotyramine + O2 + H2O = 4-hydroxy-3-nitrophenylacetaldehyde + H2O2 + NH4(+) (RHEA:35107)
Cofactors recorded on its proteins: L-topaquinone residue (31), Cu cation (24), Mn(2+) (22), FAD (18), Zn(2+) (17), Ca(2+) (12), Cu(2+) (7)
Pathways recorded on its proteins:
- Amine and polyamine degradation; putrescine degradation (7)
- Alkaloid biosynthesis; nicotine biosynthesis (2)
- Amino-acid degradation; L-phenylalanine degradation; phenylacetate from L-phenylalanine (1)
- Amine and polyamine degradation (1)

Swiss-Prot proteins (49 in 23 organisms):
- Arabidopsis thaliana (Mouse-ear cress): At1g31672 (P0DO00), AO1 (O23349), CuAOalpha2 (F4IAX0), CuAOalpha3 (F4IAX1), CuAOgamma1 (Q8H1H9), CuAOgamma2 (Q9M2B9), CuAOzeta (Q8L866)
- Arthrobacter globiformis: P46881
- Arthrobacter sp. (strain P1): maoI (Q07121), maoII (Q07123)
- Bos taurus (Bovine): AOC3 (Q9TTK6), Q29437, O46406, MAOA (P21398), MAOB (P56560)
- Canis lupus familiaris (Dog) (Canis familiaris): MAOA (P58027), MAOB (Q7YRB7)
- Cavia porcellus (Guinea pig): MAOB (P58028)
- Danio rerio (Zebrafish) (Brachydanio rerio): mao (Q6NSN2)
- Equus caballus (Horse): MAOA (Q5NU32)
- Escherichia coli (strain K12): tynA (P46883)
- Heliotropium indicum (Indian heliotrope): AO2 (A0A8T9EMJ1), HSO (A0A8T9EMC0)
- Homo sapiens (Human): AOC2 (O75106), AOC3 (Q16853), MAOA (P21397), MAOB (P27338)
- Klebsiella aerogenes (Enterobacter aerogenes): maoA (P49250)
- Klebsiella michiganensis (strain ATCC 8724 / DSM 4798 / JCM 20051 / NBRC 3318 / NRRL B-199 / KCTC 1686 / BUCSAV 143 / CCM 1901): maoA (P80695)
- Lens culinaris (Lentil) (Cicer lens): P49252
- Mus musculus (Mouse): Aoc2 (Q812C9), Aoc3 (O70423), Maoa (Q64133), Maob (Q8BW75)
- Nicotiana tabacum (Common tobacco): DAO1 (A0A1S3XSG2), MPO1 (A0A1S4BDC4)
- Ovis aries (Sheep): MAOA (O18851)
- Pichia angusta (Yeast) (Hansenula polymorpha): AMO (P12807)
- Pisum sativum (Garden pea) (Lathyrus oleraceus): Q43077
- Pongo abelii (Sumatran orangutan) (Pongo pygmaeus abelii): AOC3 (Q5R9I0), MAOA (Q5RE60), MAOB (Q5RE98)
- Rattus norvegicus (Rat): Aoc3 (O08590), Maoa (P21396), Maob (P19643)
- Schizosaccharomyces pombe (strain 972 / ATCC 24843) (Fission yeast): cao1 (Q9P7F2), cao2 (O42890)
- Sus scrofa (Pig): MAOA (Q6Q2J0), MAOB (Q6PLK3)
